PMID-18411267-KRC COL4A3BP
Organism: Homo sapiens
Type: Gene Ontology causal activity model
How do I indicate that this function is specifically the -2 form?
J:138570
NOT getting CC annotation out of this
Not sure I'd want to make an annotation to 'sphingomyelin biosynthetic process' for this gene, but it does require that the ER to Golgi ceramide transport occurs, so this is a place where I can see wanting to indicate a relationship WITHOUT making an annotation to the downstream term for Col4a3bp.
check if CERT isoform specifically -2 form
need manual assertion form of enzyme inhibition evidence
only mouse work is with irradiated dorsal epidermis and shows only that this decreases sphingomyelin biosynthesis, not sure how this could be a direct annotation for mouse... maybe fine to just let the mouse protein get annots by ISO with the human annots in this paper??

Steps, upstream to downstream:
1. activity of CERT1 [PMID 18411267]
   colocalises with: Golgi apparatus [PMID 18411267]
   occurs in: keratinocyte [PMID 18411267]
   part of: ER to Golgi ceramide transport [PMID 18411267]
2. ER to Golgi ceramide transport
   occurs in: keratinocyte [PMID 18411267]
   is causally upstream of step 3 (sphingomyelin biosynthetic process) [PMID 18411267]
3. sphingomyelin biosynthetic process
   occurs in: keratinocyte [PMID 18411267]

Gene products: CERT1